EC 1.1.1.327: 5-exo-hydroxycamphor dehydrogenase

Reaction catalysed:
- (1R,4R,5R)-5-hydroxycamphor + NAD(+) = (1R,4R)-bornane-2,5-dione + NADH + H(+)
Comments:
- Isolated from Pseudomonas putida, and involved in degradation of (+)-camphor.
Class: Oxidoreductases (EC 1.-.-.-) > Acting on the CH-OH group of donors (EC 1.1.-.-) > With NAD(+) or NADP(+) as acceptor (EC 1.1.1.-)
Rhea reactions: (1R,4R,5R)-5-hydroxycamphor + NAD(+) = (1R,4R)-bornane-2,5-dione + NADH + H(+) (RHEA:32879)
Cofactors recorded on its proteins: Zn(2+) (1)
Pathways recorded on its proteins:
- Terpene metabolism; (R)-camphor degradation (1)

Swiss-Prot proteins (1 in 1 organisms):
- Pseudomonas putida (Arthrobacter siderocapsulatus): camD (P09347)
